T-complex protein 1 subunit epsilon
KEGG ortholog K09497
Symbol: CCT5

Diseases
Hereditary sensory neuropathy with spastic paraplegia (H02580)

Functional classification
KEGG Orthology (KO) > Brite Hierarchies > Protein families: genetic information processing > Chaperones and folding catalysts
KEGG Orthology (KO) > Brite Hierarchies > Protein families: signaling and cellular processes > Cilium and associated proteins
KEGG Orthology (KO) > Brite Hierarchies > Protein families: signaling and cellular processes > Exosome
Chaperones and folding catalysts > Heat shock proteins > HSP60 / Chaperonin
Cilium and associated proteins > Primary cilia and associated proteins > BBS-CCT complex
Exosome > Exosomal proteins > Exosomal proteins of haemopoietic cells  (B-cell, T-cell, DC-cell, reticulocyte, and mast cell)
Exosome > Exosomal proteins > Exosomal proteins of colorectal cancer cells
Exosome > Exosomal proteins > Exosomal proteins of bladder cancer cells

Genes in model organisms
Homo sapiens (human): CCT5
Mus musculus (house mouse): Cct5
Drosophila melanogaster (fruit fly): CCT5
Caenorhabditis elegans (nematode): cct-5
Saccharomyces cerevisiae (budding yeast): CCT5
Arabidopsis thaliana (thale cress): AT1G24510
Rattus norvegicus (rat): Cct5
Danio rerio (zebrafish): cct5
Schizosaccharomyces pombe (fission yeast): cct5
Oryza sativa japonica (Japanese rice): 4341310

References
Seo S et al. BBS6, BBS10, and BBS12 form a complex with CCT/TRiC family chaperonins and mediate BBSome assembly. Proc Natl Acad Sci U S A 107:1488-93 (2010) doi:10.1073/pnas.0910268107
